Pathway figure: Fibroblast growth factor 21 Ameliorates diabetes-induced endothelial dysfunction in mouse aorta via activation of the CaMKK2/AMPKA signaling pathway
Paper: Fibroblast growth factor 21 Ameliorates diabetes-induced endothelial dysfunction in mouse aorta via activation of the CaMKK2/AMPKα signaling pathway. Lei Ying, et al. Cell Death Dis. 2019 Sep;10(9):665. PMC6739326, F8
Automatic matches of the figure's words to Homo sapiens gene names (unchecked): FGF21, FGFR1, CAMKK2, CAT
Automatic matches of the figure's words to Mus musculus gene names (unchecked): Fgf21, Fgfr1, Camkk2, Cat

Caption: The normal function of vascular endothelial cell is impaired by oxidative stress that is initiated by metabolic disorders. FGF21 binds to FGFRs (i.e., FGFR1) to potentiate CaMKK2 and AMPKα activities. On the one hand, AMPKα upregulates the expressions of CAT, Nrf-2 and HO-1 to abrogate oxidative stress. On the other hand, AMPKα directly enhances the activity of eNOS. The strengthened eNOS activity leads to an increased production of nitric oxide and restoration of endothelium-dependent vasodilatation
